Candidate Homo sapiens genes, from OCR of the figure and alias matching: MAPK1, SAG, MAPK3

Caption: The effects of two different biased agonists. (A) The biased agonist JMV3018 is able to stimulate Gαq recruitment in purified ghrelin receptors in lipid discs, but no recruitment of Gαq or arrestin was observed for this compound. (B) The biased agonist wFw-Isn is able to couple to Gαq and the downstream signalling pathways IP and ERK phophorylation, but it is unable to activate the Gα12/13 coupled SRE pathway when compared with ghrelin.
Paper: Functionally biased signalling properties of 7TM receptors – opportunities for drug development for the ghrelin receptor. B Sivertsen, et al. Br J Pharmacol. 2013 Dec;170(7):1349-1362. PMC3838681, F4
Pathway figure: The effects of two different biased agonists
